Sphingolipid signaling pathway
Expansion of Sphingosine Kinase and Sphingosine-1-Phosphate Receptor Function in Normal and Cancer Cells: From Membrane Restructuring to Mediation of Estrogen Signaling and Stem Cell Programming. Olga A. Sukocheva. Int J Mol Sci. 2018 Feb;19(2):420. PMC5855642, Figure 1

Normal physiology: the place of sphingolipid signaling pathway. A transverse cut through the artery shows an inside space of the blood vessel filled with blood plasma and blood cells (only erythrocytes are shown), as well as a layer of endothelial cells surrounded by smooth muscle cells. Endothelial cell layer and enlarged single endothelial cell are indicated by a double-ended arrow. Coordinated sphingolipid signaling creates a favorable environment for normal physiological functioning. The activity and expression levels of sphingosine kinases (SphK), sphingosine-1-phosphate (S1P) and its receptors (S1PRs) are maintained at normally low tissue specific levels required for healthy metabolism. Alternatively, high concentration of S1P in blood plasma (and lymph) is supported by release of S1P from endothelial cells, erythrocytes, and platelets. Binding of S1P to S1PRs stimulates activation of an appropriate signaling in cytoplasm and gene activation in nucleus that are followed by quick S1PRs internalization, degradation, and re-cycling. Activation of endogenous SphK by hormones, cytokines, and growth factors results in reduction of sphingosine cell content and production of S1P. S1P/S1PRs axis activates further downstream signaling targets and controls variety of physiological processes including lymphocyte egress from lymphoid organs [,,,,,,,,,,,,]. Arrows indicate the movement of S1P and direction of its effects (such as activation of S1PR by S1P as ligand, release of S1P by endothelial or cancer cells, etc.). The arrow directed from S1P to the endothelial cell indicates that S1P also activates endothelial cell signaling via S1PRs. Question marks indicate the gaps in our knowledge of SphK/S1P/S1PRs axis.

Candidate Homo sapiens genes, from OCR of the figure and alias matching: SPHK1, S1PR3, WNK3
